hyl-2 (Ceramide synthase hyl-2, Q7Z139), Caenorhabditis elegans
============================================================

Lipid metabolism enzyme curated in SwissLipids (SLP:000000003). Curated reactions: 3.

1. Fatty acyl-CoA + 15-methylhexadecasphinganine => H+ + CoA + Ceramide (iso-d17:0) (RHEA:34604)
2. octadecasphinganine + tetradecanoyl-CoA => H+ + N-(tetradecanoyl)-sphinganine + CoA (RHEA:36572)
3. octadecasphinganine + docosanoyl-CoA => H+ + CoA + N-(docosanoyl)-sphinganine (RHEA:36536)